Subunit: RAB27A
Organism: Homo sapiens

Complexes listed under this subunit:
Slp5-Rab27A complex: RAB27A, SYTL5 [Compleat; PMID 12051743]
RAB27A x16 [PDB; PDB:7opp, PDB:7opr, PDB:8p3i, PDB:8p3k, PDB:8p3g, PDB:8p3j, PDB:8p3h, PDB:6huf]